Hearing and Vision Proteins (part 2 of 2)
Signalling map from SPIKE. Organism: Homo sapiens.

- MAPK8 activates (+) FOXO3 by phosphorylation [PMID 15917664, 17646672]
- MAPK8 activates (+) FOXO4 by phosphorylation [PMID 15917664, 17646672]
- MAPK8 activates (+) ATF2 by phosphorylation [PMID 11369511]
- MAPK8 activates (+) EGR1 [PMID 11165042]
- MAPK8 activates (+) TP53 by phosphorylation [PMID 11283254]
- MAPK9 activates (+) FOXO1 by phosphorylation [PMID 15917664, 17646672]
- MAPK9 activates (+) FOXO3 by phosphorylation [PMID 15917664, 17646672]
- MAPK9 activates (+) FOXO4 by phosphorylation [PMID 15917664, 17646672]
- MAPK9 activates (+) ATF2 by phosphorylation [PMID 11369511]
- MAPK9 activates (+) EGR1 [PMID 11165042]
- MAPK9 activates (+) TP53 by phosphorylation [PMID 11283254]
- NOTCH1 activates (+) JAG1 by transcription regulation [PMID 18495817]
- NOTCH1 activates (+) SOX2 by transcription regulation [PMID 17537801]
- NOTCH1 activates (+) PAX8 [PMID 18495817]
- NOTCH1 activates (+) BMP4 by transcription regulation [PMID 17537801]
- NOTCH1 activates (+) HES5 by transcription regulation [PMID 16283144, 17537801]
- NOTCH1 inhibits (-) ATOH1 by transcription regulation [PMID 16283144]
- JAG1 activates (+) NOTCH1 by transcription regulation [PMID 18495817]
- JAG1 activates (+) CDKN1B [PMID 16495313]
- SOX2 activates (+) ATOH1 by transcription regulation [PMID 15846349]
- E2F1 activates (+) CDK1 by transcription regulation. Generated from Curie catalysis cre923 and reaction () [PMID 11491305, 15510213]
- E2F1 activates (+) RB1 by transcription regulation [PMID 11491305]
- E2F1 activates (+) RAD51 by transcription regulation [PMID 15467751]
- E2F1 activates (+) PCNA by transcription regulation. Generated from Curie catalysis cre970 and reaction () [PMID 11491305]
- E2F1 activates (+) CDKN2A by transcription regulation. Generated from Curie catalysis cre969 and reaction ()

CDKN2A- locus encodes 2 diff proteins: p14ARF, p16INK4 [PMID 11491305, 17912037]
- E2F2 activates (+) CDK1 by transcription regulation. Generated from Curie catalysis cre1023 and reaction () [PMID 11491305, 15510213]
- E2F2 activates (+) RB1 by transcription regulation [PMID 11491305]
- E2F2 activates (+) RAD51 by transcription regulation [PMID 15467751]
- E2F2 activates (+) PCNA by transcription regulation. Generated from Curie catalysis cre1043 and reaction () [PMID 11491305]
- E2F2 activates (+) CDKN2A by transcription regulation. Generated from Curie catalysis cre1042 and reaction ()
CDKN2A- locus encodes 2 diff proteins: p14ARF, p16INK4 [PMID 11491305, 17912037]
- E2F3 activates (+) CDK1 by transcription regulation. Generated from Curie catalysis cre1055 and reaction () [PMID 11491305, 15510213]
- E2F3 activates (+) RB1 by transcription regulation [PMID 11491305]
- E2F3 activates (+) RAD51 by transcription regulation [PMID 15467751]
- E2F3 activates (+) PCNA by transcription regulation. Generated from Curie catalysis cre1079 and reaction (re1079) [PMID 11491305]
- E2F3 activates (+) CDKN2A by transcription regulation. Generated from Curie catalysis cre1078 and reaction (re1078) [PMID 11491305, 17912037]
- MAP2K2 activates (+) MAPK4 by phosphorylation [PMID 18039929]
- MAP2K2 activates (+) MAPK6 by phosphorylation [PMID 18039929]
- MAP2K2 activates (+) MAPK7 by phosphorylation [PMID 18039929]
- MAP2K2 activates (+) MAPK3 by phosphorylation [PMID 8226933, 11251083, 16887817]
- MAP2K2 activates (+) MAPK1 by phosphorylation [PMID 18039929]
- CASP8 activates (+) BID by proteolytic processing [PMID 9727491, 9727492]
- CASP8 activates (+) CASP7. Also Extracted automatically from Kegg XML filespath:hsa04210 [PMID 18329793]
- CASP8 activates (+) CASP3 by proteolytic processing [PMID 9765224, 11437602]
- CASP8 activates (+) CASP6 [PMID 18329793]
- MAPK11 activates (+) MAPKAPK2 by phosphorylation [PMID 12377770]
- MAPK11 activates (+) ATF2 by phosphorylation [PMID 11369511]
- MAPK11 activates (+) TP53 by phosphorylation [PMID 10781582]
- MAPK11 activates (+) ELK1 by phosphorylation [PMID 14693367]
- MAPK12 activates (+) MAPKAPK2 by phosphorylation [PMID 12377770]
- MAPK12 activates (+) ATF2 by phosphorylation [PMID 11369511]
- MAPK12 activates (+) TP53 by phosphorylation [PMID 10781582]
- MAPK12 activates (+) ELK1 by phosphorylation [PMID 14693367]
- MAPK13 activates (+) MAPKAPK2 by phosphorylation [PMID 12377770]
- MAPK13 activates (+) ATF2 by phosphorylation [PMID 11369511]
- MAPK13 activates (+) TP53 by phosphorylation [PMID 10781582]
- MAPK13 activates (+) ELK1 by phosphorylation [PMID 14693367]
- POU4F3 activates (+) LHX3 by transcription regulation [PMID 17331196]
- POU4F3 activates (+) NTF3 by transcription regulation [PMID 15465029]
- POU4F3 activates (+) GFI1 by transcription regulation [PMID 15254021]
- POU4F3 activates (+) BDNF by transcription regulation [PMID 15465029]
- NTF3 activates (+) NTRK3 by physical interaction [PMID 15654083]
- NTF3 activates (+) NTRK1 by physical interaction [PMID 15654083]
- NTF3 activates (+) NTRK2 by physical interaction [PMID 15654083]
- GFI1 activates (+) CDKN1C by translational regulation [PMID 18652815]
- BDNF activates (+) NTRK3 by physical interaction [PMID 15654083]
- BDNF activates (+) NTRK1 by physical interaction [PMID 15654083]
- BDNF activates (+) NTRK2 by physical interaction [PMID 15654083]
- AR inhibits (-) FOXO1 by physical interaction [PMID 18391971]
- AR inhibits (-) FOXO3 by physical interaction [PMID 18391971]
- AR inhibits (-) FOXO4 by physical interaction [PMID 18391971]
- CASP1 activates (+) IL18 [PMID 17039247]
- CASP1 activates (+) Inflammatory response by indirect [PMID 16977333, 19156527]
- CASP1 activates (+) CASP7 by proteolytic processing [PMID 18667412]
- CTNNB1 activates (+) FOXO1 by dephosphorylation [PMID 17254970]
- CTNNB1 activates (+) FOXO3 by dephosphorylation [PMID 17254970]
- CTNNB1 activates (+) FOXO4 by dephosphorylation [PMID 17254970]
- FOXO1 activates (+) SMAD4 by transcription regulation [PMID 18391971]
- FOXO1 activates (+) CDK1 by transcription regulation [PMID 17254970, 17522590]
- FOXO1 activates (+) GADD45A by transcription regulation [PMID 17522590]
- FOXO1 activates (+) CDKN1A by transcription regulation [PMID 17522590]
- FOXO3 activates (+) SMAD4 by transcription regulation [PMID 18391971]
- FOXO3 activates (+) CDK1 by transcription regulation [PMID 17254970, 17522590]
- FOXO3 activates (+) GADD45A by transcription regulation [PMID 17522590]
- FOXO3 activates (+) CDKN1A by transcription regulation [PMID 17522590]
- FOXO4 activates (+) SMAD4 by transcription regulation [PMID 18391971]
- FOXO4 activates (+) CDK1 by transcription regulation [PMID 17254970, 17522590]
- FOXO4 activates (+) GADD45A by transcription regulation [PMID 17522590]
- FOXO4 activates (+) CDKN1A by transcription regulation [PMID 17522590]
- SMAD4 activates (+) GNRHR by transcription regulation [PMID 15561800]
- SMAD4 activates (+) DAPK1 by translational regulation [PMID 11740493]
- CDK1 activates (+) KAT5 by phosphorylation [PMID 12468530]
- KAT5 activates (+) AR by acetylation [PMID 19150978]
- KAT5 activates (+) ATM by acetylation [PMID 16141325]
- KAT5 activates (+) TP53 by acetylation [PMID 17188038]
- KAT5 activates (+) MYC by acetylation [PMID 19150978]
- ATM activates (+) BLM by phosphorylation [PMID 11146546, 12034743]
- ATM activates (+) AKT1 by phosphorylation. Akt is phosphorylated on S473. [PMID 15546863]
- ATM activates (+) BID by phosphorylation [PMID 16122425, 16122426, 18662573]
- ATM activates (+) ATF2 by phosphorylation [PMID 15916964]
- ATM activates (+) TP53 by phosphorylation. Ser15 [PMID 9733514, 9733515, 9843217]
- BLM activates (+) TP53 by physical interaction [PMID 15806145]
- AKT1 activates (+) FOXO1 by phosphorylation [PMID 17254970]
- AKT1 activates (+) FOXO3 by phosphorylation [PMID 17254970]
- AKT1 activates (+) FOXO4 by phosphorylation [PMID 17254970]
- AKT1 inhibits (-) RAF1 by phosphorylation [PMID 10576742, 10618391, 12048182]
- AKT1 inhibits (-) BAD by phosphorylation [PMID 9346240, 9381178, 14737178, 16341064]
- AKT1 inhibits (-) CASP9 by phosphorylation [PMID 9812896, 16341064]
- AKT1 activates (+) CDKN1A by phosphorylation. Phosphorylation at T145 is catalyzed by the protein serine/threonine kinase Akt16775416 Generated from Curie catalysis re604_c_s418 and reaction (re604) [PMID 16288292, 18319725]
- RAF1 activates (+) MAP2K2 by phosphorylation [PMID 18039929]
- RAF1 activates (+) MAP2K1 by phosphorylation [PMID 8394352, 8621729, 17053865, 18337766]
- MAP2K1 activates (+) MAPK4 by phosphorylation [PMID 16251502]
- MAP2K1 activates (+) MAPK6 by phosphorylation [PMID 16251502]
- MAP2K1 activates (+) MAPK7 by phosphorylation [PMID 16251502]
- MAP2K1 activates (+) MAPK3 by phosphorylation [PMID 8226933, 8626767, 10748187]
- MAP2K1 activates (+) MAPK1 by phosphorylation [PMID 16887817]
- MAPK4 activates (+) HIF1A by phosphorylation [PMID 12447987]
- MAPK4 activates (+) EGR1 [PMID 11165042]
- MAPK4 activates (+) TP53 by phosphorylation [PMID 10781582]
- MAPK4 activates (+) ELK1 by phosphorylation [PMID 14693367]
- MAPK4 activates (+) RUNX1 by phosphorylation [PMID 16368886]
- MAPK4 activates (+) FOS [PMID 7518388, 11875099]
- MAPK4 activates (+) MYC by phosphorylation [PMID 18463697]
- MAPK6 activates (+) HIF1A by phosphorylation [PMID 12447987]
- MAPK6 activates (+) EGR1 [PMID 11165042]
- MAPK6 activates (+) TP53 by phosphorylation [PMID 10781582]
- MAPK6 activates (+) ELK1 by phosphorylation [PMID 14693367]
- MAPK6 activates (+) RUNX1 by phosphorylation [PMID 16368886]
- MAPK6 activates (+) FOS [PMID 7518388, 11875099]
- MAPK6 activates (+) MYC by phosphorylation [PMID 18463697]
- MAPK7 activates (+) HIF1A by phosphorylation [PMID 12447987]
- MAPK7 activates (+) EGR1 [PMID 11165042]
- MAPK7 activates (+) TP53 by phosphorylation [PMID 10781582]
- MAPK7 activates (+) ELK1 by phosphorylation [PMID 14693367]
- MAPK7 activates (+) RUNX1 by phosphorylation [PMID 16368886]
- MAPK7 activates (+) FOS [PMID 7518388, 11875099]
- MAPK7 activates (+) MYC by phosphorylation [PMID 18463697]
- Caseine Kinase 2 inhibits (-) SIX1 by phosphorylation [PMID 10801845]
- Caseine Kinase 2 activates (+) APC by phosphorylation [PMID 15649893]
- Caseine Kinase 2 activates (+) TP53 by phosphorylation [PMID 15951851]
- SIX1 inhibits (-) EYA1 by transcription regulation [PMID 17035528]
- SIX1 activates (+) FGF3 [PMID 12874121]
- SIX1 activates (+) PAX2 by transcription regulation [PMID 17035528]
- SIX1 inhibits (-) DACH1 by transcription regulation [PMID 14695375]
- SIX1 activates (+) OTX1 by transcription regulation [PMID 14695375]
- SIX1 inhibits (-) DLX5 by transcription regulation [PMID 14695375]
- SIX1 activates (+) LFNG by translational regulation [PMID 14695375]
- SIX1 activates (+) GATA3 by dephosphorylation [PMID 12874121]
- SIX1 activates (+) FGF10 by dephosphorylation [PMID 12874121]
- SIX1 activates (+) HMX3 by dephosphorylation [PMID 12874121]
- SIX1 inhibits (-) HMX3 by translational regulation [PMID 14695375]
- SIX1 activates (+) BMP4 [PMID 12874121]
- SIX1 activates (+) Apoptosis - one of the ways to control development [PMID 14695375]
- SIX1 inhibits (-) DACH2 by transcription regulation [PMID 14695375]
- EYA1 activates (+) FGF3 by transcription regulation [PMID 12874121]
- FGF3 activates (+) FOXI1 [PMID 12702667]
- FGF3 activates (+) FGFR3 by physical interaction [PMID 15613447]
- FGF3 activates (+) FGFR2 by physical interaction [PMID 15613447]
- FGF3 activates (+) FGFR4 by physical interaction [PMID 15613447]
- FGF3 activates (+) FGFR1 by physical interaction [PMID 15613447]
- FOXI1 activates (+) SIX1 by transcription regulation [PMID 17035528]
- FOXI1 activates (+) PAX8 [PMID 12702667]
- GATA3 activates (+) FGF10 [PMID 16806848]
- FGF10 activates (+) FGFR3 by physical interaction [PMID 15613447]
- FGF10 activates (+) FGFR2 by physical interaction [PMID 15613447]
- FGF10 activates (+) FGFR4 by physical interaction [PMID 15613447]
- FGF10 activates (+) FGFR1 by physical interaction [PMID 15613447]
- GNRHR activates (+) CTNNB1 [PMID 17717075]
- GNRHR activates (+) SNAP25 [PMID 17293448]
- GNRHR inhibits (-) TIMP1 [PMID 17201186]
- MIR106A inhibits (-) STAT3 [PMID 19073166]
- MIR106A inhibits (-) RUNX1 [PMID 17589498]
- MIR106A inhibits (-) CDKN1A [PMID 18212054, 18328430]
- RB1 inhibits (-) E2F1 by physical interaction [PMID 20686481]
- RB1 inhibits (-) E2F2 by physical interaction [PMID 20686481]
- RB1 inhibits (-) E2F3 by physical interaction [PMID 20686481]
- SMAD2 activates (+) GNRHR by transcription regulation [PMID 15561800]
- SMAD2 activates (+) TCF-BETA CATENIN by physical interaction [PMID 15292219]
- SMAD2 activates (+) DAPK1 by transcription regulation [PMID 11740493]
- XIAP inhibits (-) CASP7 by physical interaction [PMID 9230442, 9525868, 11359776]
- XIAP inhibits (-) CASP3 by ubiquitination [PMID 9230442, 9525868, 11447297, 11927604]
- XIAP inhibits (-) CASP3 by physical interaction [PMID 9990849]
- XIAP inhibits (-) CASP9 by physical interaction [PMID 11390657, 11927604, 12042762]
- BID inhibits (-) BCL2L1 by physical interaction [PMID 9727492, 15694340]
- BID activates (+) BAX by physical interaction [PMID 15574335]
- GSN activates (+) filamentous actin [PMID 15526166]
- GSN activates (+) cytosk. stability [PMID 10047530]
- filamentous actin activates (+) cytosk. stability [PMID 18613816]
- filamentous actin activates (+) Cell rounding and detachment [PMID 10459006]
- MIR17 inhibits (-) STAT3 [PMID 19073166]
- MIR17 inhibits (-) CDKN1A. phenotypic analysis of target gene [PMID 18212054, 18328430]
- STAT3 activates (+) BCL2 by transcription regulation [PMID 11994401]
- STAT3 activates (+) EGR1 by transcription regulation [PMID 17129668]
- APC inhibits (-) TCF-BETA CATENIN by physical interaction [PMID 9065401]
- TCF-BETA CATENIN activates (+) SMAD2 by physical interaction [PMID 15292219]
- BCL2L1 inhibits (-) BAX by physical interaction [PMID 9111042, 9153240, 9742125, 11283018, 18178565]
- CASP7 inhibits (-) PARP1 by proteolytic processing [PMID 16374543]
- PARP1 activates (+) ATM by phosphorylation [PMID 17459151, 18025084]
- PARP1 activates (+) HIF1A by physical interaction [PMID 18314489]
- CyclinB-Cdc2 (CDK1)- M-phase-promoting factor (MPF) inhibits (-) Anaphase promoting complex / Cdh1 activator by phosphorylation [PMID 15678131]
- DACH2 activates (+) PAX3 [PMID 14695375]
- PAX3 activates (+) DACH2 by transcription regulation [PMID 14695375]
- EPO activates (+) EPOR by physical interaction [PMID 18586265]
- GAPDH inhibits (-) EDN1. mRNA stability [PMID 18809573]
- GJB2 activates (+) GJB6 [PMID 19047647]
- GJB6 activates (+) GJB2 [PMID 19047647]
- HES5 inhibits (-) ATOH1 by physical interaction [PMID 15358736]
- ATOH1 activates (+) POU4F3 by transcription regulation [PMID 15254021]
- ATOH1 activates (+) HES5 by physical interaction [PMID 15358736]
- ATOH1 activates (+) BARHL1 by transcription regulation [PMID 18212062]
- HSPB1 activates (+) AKT1 by physical interaction [PMID 18266962]
- ID3 inhibits (-) ATOH1 by transcription regulation [PMID 16407553]
- MAPKAPK2 activates (+) HSPB1 by phosphorylation [PMID 12377770]
- MCL1 inhibits (-) BAD by physical interaction [PMID 10579309]
- BAD inhibits (-) BCL2 by physical interaction [PMID 7834748, 9463381, 11483855, 11583631]
- BCL2 inhibits (-) BAX [PMID 8358790, 9111042, 9463381]
- MYO7A activates (+) PCDH15 by physical interaction [PMID 16481439]
- PCDH15 activates (+) MYO7A by physical interaction [PMID 16481439]
- PDGFA activates (+) platelet-derived growth factor receptor by physical interaction [PMID 19931527, 21357737]
- RAD52 activates (+) RAD51 by physical interaction [PMID 10448035]
- RAD51 activates (+) RAD52 by physical interaction [PMID 10448035]
- VDR activates (+) CASP3 [PMID 18259074]
- CASP3 inhibits (-) Nuclear factor kappa-B by proteolytic processing [PMID 9500443]
- CASP3 activates (+) CASP8 by proteolytic processing. feedback activation loop [PMID 9922454]
- CASP3 inhibits (-) XIAP by protein degradation [PMID 15725726]
- CASP3 inhibits (-) GSN by proteolytic processing. ]generates an N-terminal fragment that cleaves actin in a Ca2+ independent manner, super-active. [PMID 9323209, 9930654]
- CASP3 activates (+) CASP7 by proteolytic processing [PMID 17899380]
- CASP3 inhibits (-) PARP1 by proteolytic processing [PMID 7774019]
- CASP3 inhibits (-) BCL2 by proteolytic processing. converts it to pro-apoptotic molecule [PMID 9395403]
- CASP3 activates (+) CASP9 by proteolytic processing [PMID 8900201]
- CASP3 activates (+) CASP6 by proteolytic processing [PMID 17899380]
- CASP3 inhibits (-) PTK2 by proteolytic processing [PMID 9463408, 10224094]
- CASP9 activates (+) CASP3 by proteolytic processing [PMID 9390557]
- BAX activates (+) BAX by physical interaction [PMID 9670005]
- DUSP1 inhibits (-) MAPK10 by dephosphorylation [PMID 18508759]
- DUSP1 inhibits (-) MAPK8 by dephosphorylation [PMID 18508759]
- DUSP1 inhibits (-) MAPK9 by dephosphorylation [PMID 18508759]
- DUSP1 inhibits (-) MAPK11 by dephosphorylation [PMID 12356755]
- DUSP1 inhibits (-) MAPK12 by dephosphorylation [PMID 12356755]
- DUSP1 inhibits (-) MAPK13 by dephosphorylation [PMID 12356755]
- DUSP1 inhibits (-) MAPK4 by dephosphorylation [PMID 16081065]
- DUSP1 inhibits (-) MAPK6 by dephosphorylation [PMID 16081065]
- DUSP1 inhibits (-) MAPK7 by dephosphorylation [PMID 16081065]
- DUSP1 inhibits (-) MAPK3 by dephosphorylation [PMID 16081065]
- DUSP1 inhibits (-) MAPK14 by dephosphorylation [PMID 12356755]
- DUSP1 inhibits (-) MAPK1 by dephosphorylation [PMID 16081065]
- MAPK3 activates (+) HIF1A by phosphorylation [PMID 10551817]
- MAPK3 activates (+) EGR1 [PMID 11165042]
- MAPK3 activates (+) TP53 by phosphorylation [PMID 10781582]
- MAPK3 activates (+) ELK1 by phosphorylation [PMID 14693367]
- MAPK3 activates (+) RUNX1 by phosphorylation [PMID 16368886]
- MAPK3 activates (+) FOS [PMID 7518388, 11875099]
- MAPK3 activates (+) RPS6KA1 by phosphorylation [PMID 18039929]
- MAPK3 activates (+) MYC by phosphorylation [PMID 18463697]
- HIF1A activates (+) EPO by transcription regulation [PMID 14517667, 18314489]
- HIF1A activates (+) GAPDH by transcription regulation [PMID 14517667]
- HIF1A activates (+) EDN1 by transcription regulation [PMID 14517667]
- HIF1A activates (+) HMOX1 by transcription regulation [PMID 14517667]
- HIF1A activates (+) NOS2 by transcription regulation [PMID 14517667]
- HIF1A activates (+) TFRC by transcription regulation [PMID 14517667]
- HIF1A activates (+) IGF2 by transcription regulation [PMID 14517667]
- HIF1A activates (+) TP53 by physical interaction [PMID 16882692]
- HIF1A activates (+) CDKN1A by transcription regulation [PMID 14517667]
- EGR1 activates (+) ID3 by transcription regulation [PMID 12165491]
- EGR1 activates (+) PDGFA by transcription regulation [PMID 12384981]
- EGR1 activates (+) DUSP1 [PMID 11165042]
- EGR1 activates (+) IGF2 by transcription regulation [PMID 12384981]
- EGR1 activates (+) TP53 by transcription regulation [PMID 12384981]
- EGR1 activates (+) EGFR by transcription regulation [PMID 11830539]
- EGR1 activates (+) CDKN1A by transcription regulation [PMID 12690110]
- MAPK14 activates (+) MAPKAPK2 by phosphorylation [PMID 12377770]
- MAPK14 activates (+) ATF2 by phosphorylation [PMID 11369511]
- MAPK14 inhibits (-) MAPK3 by physical interaction [PMID 11238443]
- MAPK14 activates (+) TP53 by phosphorylation [PMID 10781582]
- MAPK14 activates (+) GADD45A by transcription regulation [PMID 11163539]
- MAPK14 inhibits (-) MAPK1 by transcription regulation [PMID 11238443]
- MAPK14 activates (+) ELK1 by phosphorylation [PMID 14693367]
- TP53 activates (+) CASP1 by transcription regulation. Automated transfer [PMID 18431400]
- TP53 inhibits (-) Caseine Kinase 2 by physical interaction [PMID 11180407]
- TP53 activates (+) RB1 by transcription regulation. Automated transfer [PMID 18431400]
- TP53 activates (+) BID by transcription regulation [PMID 12402042, 18431400]
- TP53 inhibits (-) APC by transcription regulation. Investigators also found that phosphorylation of the  Ser15 and Ser392 residues conferred p53 activation of  the adenomatosis polyposis coli (APC) gene, whereas  non-phosphorylated p53 served as a repressor of APC. [PMID 18431400]
- TP53 activates (+) MCL1 by proteolytic processing [PMID 11832478]
- TP53 inhibits (-) MCL1 by transcription regulation [PMID 18208354]
- TP53 inhibits (-) RAD51 by transcription regulation [PMID 16322760]
- TP53 activates (+) VDR by transcription regulation [PMID 18431400]
- TP53 activates (+) BAX by transcription regulation [PMID 7834749]
- TP53 activates (+) CASP6 by transcription regulation [PMID 12089322, 18431400]
- TP53 activates (+) FAS by transcription regulation [PMID 9841917]
- TP53 activates (+) PCNA by transcription regulation [PMID 7915517]
- TP53 inhibits (-) PTK2 by transcription regulation. Automated transfer [PMID 18431400]
- TP53 activates (+) DUSP1 by transcription regulation [PMID 12890671]
- TP53 activates (+) TP53 by transcription regulation. Automated transfer [PMID 18431400]
- TP53 activates (+) EGFR by transcription regulation. Automated transfer [PMID 18431400]
- TP53 activates (+) GADD45A by transcription regulation [PMID 14627995, 15603758, 16990795]
- TP53 activates (+) DAPK1 by transcription regulation [PMID 15608685]
- TP53 activates (+) CDKN1A by transcription regulation. Extracted automatically from Kegg XML filespath:hsa04110 [PMID 12748190, 19749794, 21163364]
- EGFR activates (+) MAP2K1 by phosphorylation [PMID 15531749]
- EGFR activates (+) EGFR by phosphorylation [PMID 2543678, 12648464]
- GADD45A activates (+) MAPK14 by transcription regulation [PMID 12748288]
- MAPK1 inhibits (-) CASP9 by phosphorylation [PMID 12792650]
- MAPK1 activates (+) HIF1A by phosphorylation [PMID 10551817]
- MAPK1 activates (+) EGR1 [PMID 11165042]
- MAPK1 activates (+) TP53 by phosphorylation [PMID 10781582]
- MAPK1 activates (+) ELK1 by phosphorylation [PMID 14693367]
- MAPK1 activates (+) RUNX1 by phosphorylation [PMID 16368886]
- MAPK1 activates (+) FOS [PMID 7518388, 11875099]
- MAPK1 activates (+) DAPK1 by phosphorylation [PMID 15616583]
- MAPK1 activates (+) RPS6KA1 by phosphorylation [PMID 8939914, 9915826]
- MAPK1 activates (+) MYC by phosphorylation [PMID 18463697]
- RUNX1 inhibits (-) MIR106A by transcription regulation [PMID 17589498]
- RUNX1 activates (+) CSF1R by transcription regulation [PMID 15676205]
- DAPK1 inhibits (-) MAPK1 by phosphorylation [PMID 15616583]
- DAPK1 inhibits (-) DAPK1 by phosphorylation. Ser308 [PMID 11579085]
- DAPK1 activates (+) CDKN2A by indirect [PMID 11146619]
- RPS6KA1 inhibits (-) BAD by phosphorylation [PMID 18039929]
- CDKN2A inhibits (-) KAT5 by physical interaction. ARF !! [PMID 16915296]
- CDKN2A inhibits (-) BCL2L1 by physical interaction [PMID 19049976]
- CDKN2A inhibits (-) CyclinD-CDK4 by physical interaction [PMID 15459661]
- CDKN2A inhibits (-) MYC by physical interaction. ARF!! [PMID 16915296]
- MYC activates (+) MIR17 by transcription regulation [PMID 15944709]
- MYC activates (+) CDKN2A by transcription regulation [PMID 12209154]
- MYC inhibits (-) CDKN1A by transcription regulation [PMID 10920185]
- CDKN1A inhibits (-) CyclinB-Cdc2 (CDK1)- M-phase-promoting factor (MPF) by physical interaction [PMID 15077146]
- SCF-SKP2 ubiquitin ligasse consists of SKP1, SKP2
- HSP90-CDC37 chaperone complex consists of HSP90AA1
- SCF-FBXW7 consists of SKP1
- ankle-link molecular complex (ALC) consists of WHRN, USH2A
- TNFR1-TNF ALPHA consists of TNF
- EPO-EPOR consists of EPO, EPOR
- Hypoxia-inducible factor-1 consists of HIF1A
- APAF1-CASP9 precursor consists of CASP9
- focal adhesion complex consists of PTK2
- Pax6-Sox2 complex consists of PAX6, SOX2
- Oct3/4-Sox2 consists of SOX2
- B-cell Antigen Receptor consists of CD79A, CD79B
- Regulation of RBPJ on HES5 using Transcription Regulation [PMID 9712833, 10975835, 11491305, 11740493, 11994401, 12089322, 12128206, 12209154, 12402042, 12748288, 12890671, 14693367, 15467751, 15510213, 17254970, 17522590, 17912037, 18391971, 18431400]